Retinal dehydrogenase 1 (gene ALDH1A1, UniProt P48644, BMDBP00601)

Organism: Bos taurus
Type: enzyme
EC: 1.2.1.19, 1.2.1.28, 1.2.1.3, 1.2.1.36
General function: Energy production and conversion
Specific function: Can convert/oxidize retinaldehyde to retinoic acid. Binds free retinal and cellular retinol-binding protein-bound retinal. May have a broader specificity and oxidize other aldehydes in vivo.

Reactions
N10-Formyl-THF + NADP + Water => Tetrahydrofolic acid + Carbon dioxide + NADPH
9-cis-Retinal + NAD + Water => 9-cis-Retinoic acid + NADH
Vitamin A + NAD + Water => Retinoic acid + NADH

Pathways
Cofactor metabolism; Retinol Metabolism (SMP0087260)

Associated metabolites
Vitamin A; NAD; Acetaldehyde; Retinal; NADH; Retinoic acid; 9-cis-Retinoic acid; Retinoyl b-glucuronide; 13-cis-Retinoic acid